Flavin Mononucleotide
Danio rerio, Comparative Toxicogenomics Database, MeSH D005486

Effects on cell and tissue processes:
- [[Cadmium co-treated with [Polyvinyl Chloride results in increased abundance of Microplastics]] affects metabolic process] which results in decreased abundance of Flavin Mononucleotide, in Intestines (PMID 39288879)
- [[Polypropylenes results in increased abundance of Microplastics] which affects metabolic process] which results in decreased abundance of Flavin Mononucleotide, in Intestines (PMID 39288879)
